Organism: not recorded

## Reactions catalysed
L-Glutamine + scyllo-Inosose <=> 2-Oxoglutaramate + scyllo-Inosamine

Enzyme or complex: Putative L-glutamine:scyllo-inosose aminotransferase (stsC, UniProt B1W368)